# m7G(5')pppR-mRNA
KEGG compound C02339
Also called: m7G(5')pppPur-mRNA; mRNA containing an N7-methylguanine cap; 5'-(N7-Methyl 5'-triphosphoguanosine)-[mRNA]; 5'-(N7-Methylguanosine 5'-triphospho)-[mRNA]; 5'-(N7-Methyl 5'-triphosphoguanosine)-(purine-ribonucleotide)-[mRNA]

[Properties]
* Formula: C21H34N5O23P4R(R1)(C5H8O6PR)n

[Reactions]
* S-Adenosyl-L-methionine + G(5')pppPur-mRNA + H+ <=> S-Adenosyl-L-homocysteine + m7G(5')pppR-mRNA (R03805, EC 2.1.1.56)
* S-Adenosyl-L-methionine + m7G(5')pppR-mRNA <=> S-Adenosyl-L-homocysteine + m7G(5')pppRm-mRNA (R03922, EC 2.1.1.57)
* m7G(5')pppR-mRNA + H2O <=> N7-Methylguanosine 5'-diphosphate + 5'-Phospho-[mRNA] (R10815, EC 3.6.1.62)

[Comment]
* Generic compound in reaction hierarchy
* R1 = adenine or guanine base

[Cross-references]
* PubChem: 5389
